Curated chemical-gene interactions, Comparative Toxicogenomics Database
Organism: Homo sapiens

The compound results in decreased expression of protein modified form:
- AKT1, BAD (PMID 21458568)

The compound results in decreased expression of protein:
- BCL2 (PMID 21458568)

Compound: cyclohexanecarboxylic acid (3-(2,5-dimethylbenzyloxy)-4-(methanesulfonylmethylamino)phenyl)amide (MeSH C560272)
